Reaction: AH2 + an aldehyde + NH4(+) = A + RCH2NH2 + H2O
Not balanced or not checked.

The same reaction in each source database:
- ModelSEED: H2O + A + RCH2NH2 = NH3 + AH2 + RCHO

Names: RCH2NH2:acceptor oxidoreductase (deaminating); R01854; RCH2NH2:(acceptor) oxidoreductase (deaminating); aralkylamine:acceptor oxidoreductase (deaminating)
EC numbers: 1.4.99.4 (Transferred entry: 1.4.9.2)
Source identifiers: ModelSEED rxn06057
MetaNetX MNXR129200
